# Inositol 1,4,5-trisphosphate 3-kinases
Organism: Homo sapiens
Source: scConnect, family

Members (3):
1. ITPKA, ITPKB, ITPKC